1-hexadecanoyl-2-(9-oxononanoyl)-sn-glycero-3-phosphocholine + H2O = 2-(9-oxononanoyl)-sn-glycero-3-phosphocholine + hexadecanoate + H(+)
Rhea reaction RHEA:62488

Left side:
- 1-hexadecanoyl-2-(9-oxononanoyl)-sn-glycero-3-phosphocholine: CHEBI:61042; formula C33H64NO9P, charge 0; SMILES CCCCCCCCCCCCCCCC(=O)OC[C@H](COP(=O)([O-])OCC[N+](C)(C)C)OC(=O)CCCCCCCC=O
- H2O [water]: CHEBI:15377; formula H2O, charge 0; SMILES O
Right side:
- 2-(9-oxononanoyl)-sn-glycero-3-phosphocholine: CHEBI:145783; formula C17H34NO8P, charge 0; SMILES C[N+](C)(C)CCOP(=O)([O-])OC[C@@H](CO)OC(=O)CCCCCCCC=O
- hexadecanoate: CHEBI:7896; formula C16H31O2, charge -1; SMILES CCCCCCCCCCCCCCCC(=O)[O-]
- H(+) [hydron]: CHEBI:15378; formula H, charge 1; SMILES [H+]
Reaction SMILES (left to right): [H]C(=O)CCCCCCCC(=O)O[C@H](COC(=O)CCCCCCCCCCCCCCC)COP(=O)([O-])OCC[N+](C)(C)C.[H]O[H]>>[H]C(=O)CCCCCCCC(=O)O[C@H](CO)COP(=O)([O-])OCC[N+](C)(C)C.CCCCCCCCCCCCCCCC(=O)[O-].[H+]
Status: approved, chemically balanced.
Gene Ontology function: GO:0008970 glycerophospholipid phospholipase A1 activity
Specific form of: a 1,2-diacyl-sn-glycero-3-phosphocholine + H2O = a 2-acyl-sn-glycero-3-phosphocholine + a fatty acid + H(+) (RHEA:18689)

Enzymes curated in Swiss-Prot (5 proteins, 5 organisms):
- Mus musculus (Mouse): Pla2g15, Lysosomal phospholipase A and acyltransferase (Q8VEB4; physiological direction left-to-right; experimental; PMID:27993948)
- Bos taurus (Bovine): PLA2G15, Lysosomal phospholipase A and acyltransferase (Q8WMP9; physiological direction left-to-right; by similarity)
- Canis lupus familiaris (Dog) (Canis familiaris): PLA2G15, Lysosomal phospholipase A and acyltransferase (Q6XPZ3; physiological direction left-to-right; by similarity)
- Homo sapiens (Human): PLA2G15, Lysosomal phospholipase A and acyltransferase (Q8NCC3; physiological direction left-to-right; by similarity)
- Rattus norvegicus (Rat): Pla2g15, Lysosomal phospholipase A and acyltransferase (Q675A5; physiological direction left-to-right; by similarity)

Literature: PMID:27993948
